Class: protein

Ligands:
- BMS-986470 (binding; pEC50 14.0; human)

Target: zinc finger and BTB domain containing 7A
Family: Zinc finger TFs
Genes: human ZBTB7A; mouse Zbtb7a; rat Zbtb7a